Drug: Toremifene (INN)
KEGG drug D08620
Also called: Fareston (TN)

Properties:
- Formula: C26H28ClNO
- Exact mass: 405.1859
- Mol weight: 405.96

Efficacy:
- Antineoplastic, Estrogen receptor antagonist

Targets:
- NR3A (ESR)
- IGF1R (CD221)

Pathways of the targets:
- Ras signaling pathway (hsa04014)
- Estrogen signaling pathway (hsa04915)
- Proteoglycans in cancer (hsa05205)

Metabolism:
- Enzyme: CYP3A4

Class:
- Antineoplastic
- DG01585  Estrogen receptor antagonist
- DG01620  Tamoxifene-type antineoplastic
- Hormonal agent
- DG01619  Estrogen receptor antagonist/modulator
- Metabolizing enzyme substrate
- DG01633  CYP3A/CYP3A4 substrate
- DG02913  CYP3A4 substrate

Classification:
- Anatomical Therapeutic Chemical (ATC) classification > L ANTINEOPLASTIC AND IMMUNOMODULATING AGENTS > L02 ENDOCRINE THERAPY > L02B HORMONE ANTAGONISTS AND RELATED AGENTS > L02BA Anti-estrogens > L02BA02 Toremifene
- Drug groups > Antineoplastic > DG01585  Estrogen receptor antagonist > DG01620  Tamoxifene-type antineoplastic > DG00735  Toremifene
- Drug groups > Hormonal agent > DG01619  Estrogen receptor antagonist/modulator > DG00735  Toremifene
- Drug groups > Metabolizing enzyme substrate > DG01633  CYP3A/CYP3A4 substrate > DG02913  CYP3A4 substrate > DG00735  Toremifene
- Target-based classification of drugs > Nuclear receptors > Estrogen like receptors > Estrogen receptor > NR3A (ESR)
- Target-based classification of drugs > Protein kinases > Receptor tyrosine kinases (RTK) > INSR family > IGF1R (CD221)
- Drug metabolizing enzymes and transporters [br08309.html] > Drug metabolizing enzymes

Comment:
- Same as: C08166
- ATC code: L02BA02
- Chemical structure group: DG00735
- Product (DG00735): D00967<JP/US>

Cross-references:
- CAS: 89778-26-7
- PubChem: 96025304
- PDB-CCD: T0R[PDBj]
- LigandBox: D08620
- NIKKAJI: J33.157K
